# EFHC1
Type: protein
Organism: Homo sapiens
Identifier: Q5JVL4
Protein name: EF-hand domain-containing protein 1

Curated causal relations that act on it:
1. FOXJ1 (Forkhead box protein J1) increases the expression of EFHC1 by transcriptional regulation.
  Evidence (PMID 23822649; Homo sapiens, basal cell): FOXJ1 expression in basal cells induced the expression of a panel of cilia-associated genes, including centrin 2 (CETN2); dynein, axonemal, heavy chain 11 (DNAH11); dynein, axonemal, intermediate chain 1 (DNAI1); dynein, axonemal, light intermediate chain 1 (DNALI1); EF-hand domain, C-terminal, containing 1 (EFHC1); sperm associated antigen 6 (SPAG6); tektin 1 (TEKT1), TEKT2 and tubulin, alpha 1a (TUBA1A; Figure 3C and Additional file 2: Table S1).